Data on one enzyme class from the literature (BRENDA)
Reaction: 2 ATP + S-adenosyl-L-methionine + anthranilate + L-phenylalanine = cyclopeptine + 2 AMP + 2 diphosphate + S-adenosyl-L-homocysteine
Natural substrates and products in Penicillium cyclopium: 2 ATP + S-adenosyl-L-methionine + anthranilate + L-phenylalanine -> cyclopeptine + 2 AMP + 2 diphosphate + S-adenosyl-L-homocysteine [Lerbs 1985]
Function in Penicillium cyclopium: metabolism (key enzyme of benzodiazepine alkaloid biosynthesis in Penicillium cyclopium) [Lerbs 1985]
Source tissue in Penicillium cyclopium: hypha [Lerbs 1985]
Natural substrates and products in Penicillium cyclopium SM 72: 2 ATP + S-adenosyl-L-methionine + anthranilate + L-phenylalanine -> cyclopeptine + 2 AMP + 2 diphosphate + S-adenosyl-L-homocysteine [Lerbs 1985]

Enzyme: EC 6.3.2.40: cyclopeptine synthase.
Class: Ligases > Forming carbon-nitrogen bonds > Acid—amino-acid ligases (peptide synthases)
BRENDA pathways: tryptophan metabolism
MetaCyc pathways: quinolinone B biosynthesis; viridicatin biosynthesis
Protein in Penicillium cyclopium: studied in [Lerbs 1985]
Names used in Penicillium cyclopium: cyclopeptine synthetase [Lerbs 1985]
Protein in Penicillium cyclopium SM 72: studied in [Lerbs 1985]

References:
[Lerbs 1985] Lerbs, W.; Luckner, M. Cyclopeptine synthetase activity in surface cultures of Penicillium cyclopium (1985), J. Basic Microbiol., 25, 387-91 .